RHEA:61444: a tetracycline + NADPH + O2 + H(+) = an 11a-hydroxytetracycline + NADP(+) + H2O

Left side:
- a tetracycline [a tetracycline zwitterion]: CHEBI:144644; formula C21H17N2O7R5, charge 0; SMILES *c1cc(*)c2c(c1O)C(=O)C1=C(O)[C@]3(O)C(=O)C(C(N)=O)=C([O-])[C@@H]([NH+](C)C)[C@@H]3[C@@H](*)[C@@H]1C2(*)*
- NADPH [NADPH(4−)]: CHEBI:57783; formula C21H26N7O17P3, charge -4; SMILES NC(=O)C1=CN([C@@H]2O[C@H](COP(=O)([O-])OP(=O)([O-])OC[C@H]3O[C@@H](n4cnc5c(N)ncnc54)[C@H](OP(=O)([O-])[O-])[C@@H]3O)[C@@H](O)[C@H]2O)C=CC1
- O2 [dioxygen]: CHEBI:15379; formula O2, charge 0; SMILES O=O
- H(+) [hydron]: CHEBI:15378; formula H, charge 1; SMILES [H+]
Right side:
- an 11a-hydroxytetracycline [an 11a-hydroxytetracyline zwitterion]: CHEBI:144645; formula C21H17N2O8R5, charge 0; SMILES *c1cc(*)c2c(c1O)C(=O)[C@]1(O)C(=O)[C@]3(O)C(=O)C(C(N)=O)=C([O-])[C@@H]([NH+](C)C)[C@@H]3[C@@H](*)[C@@H]1C2(*)*
- NADP(+) [NADP(3−)]: CHEBI:58349; formula C21H25N7O17P3, charge -3; SMILES NC(=O)c1ccc[n+]([C@@H]2O[C@H](COP(=O)([O-])OP(=O)([O-])OC[C@H]3O[C@@H](n4cnc5c(N)ncnc54)[C@H](OP(=O)([O-])[O-])[C@@H]3O)[C@@H](O)[C@H]2O)c1
- H2O [water]: CHEBI:15377; formula H2O, charge 0; SMILES O
Reaction SMILES (left to right): *C1=CC(*)=C2C(=C1O)C(=O)/C1=C(\O)[C@]3(O)C(=O)C(C(N)=O)=C([O-])[C@@H]([NH+](C)C)[C@]3([H])[C@@H](*)[C@]1([H])C2(*)*.NC(=O)C1=CN([C@@H]2O[C@H](COP(=O)([O-])OP(=O)([O-])OC[C@H]3O[C@@H](N4C=NC5=C4N=CN=C5N)[C@H](OP(=O)([O-])[O-])[C@@H]3O)[C@@H](O)[C@H]2O)C=CC1.O=O.[H+]>>*C1=CC(*)=C2C(=C1O)C(=O)[C@]1(O)C(=O)[C@]3(O)C(=O)C(C(N)=O)=C([O-])[C@@H]([NH+](C)C)[C@]3([H])[C@@H](*)[C@]1([H])C2(*)*.NC(=O)C1=CC=C[N+]([C@@H]2O[C@H](COP(=O)([O-])OP(=O)([O-])OC[C@H]3O[C@@H](N4C=NC5=C4N=CN=C5N)[C@H](OP(=O)([O-])[O-])[C@@H]3O)[C@@H](O)[C@H]2O)=C1.[H]O[H]
Status: approved, chemically balanced.
General form of 3 reaction(s):
- tetracycline + NADPH + O2 + H(+) = 11a-hydroxytetracycline + NADP(+) + H2O (RHEA:50004)
- tigecycline + NADPH + O2 + H(+) = 11a-hydroxytigecycline + NADP(+) + H2O (RHEA:61448)
- oxytetracycline + NADPH + O2 + H(+) = 11a-hydroxy-oxytetracycline + NADP(+) + H2O (RHEA:61452)

Enzymes curated in Swiss-Prot (4 proteins, 4 organisms):
- Bacteroides thetaiotaomicron: tetX2, Flavin-dependent monooxygenase (Q93L51; experimental; PMID:15452119, PMID:16128584, PMID:23236139, PMID:26097034, PMID:28481346)
- Bacteroides fragilis: tetX, Flavin-dependent monooxygenase (Q01911; curator inference; PMID:2644186)
- Mycobacteroides abscessus (strain ATCC 19977 / DSM 44196 / CCUG 20993 / CIP 104536 / JCM 13569 / NCTC 13031 / TMC 1543 / L948) (Mycobacterium abscessus): tetX, Flavin-dependent monooxygenase (B1MM05; curator inference; PMID:29632012)
- Sphingobacterium sp. (strain PM2-P1-29): tet(X), Flavin-dependent monooxygenase (Q06DK7; curator inference; PMID:26038239)

Literature: PMID:16128584, PMID:15452119
